Relations of Homo sapiens RPUSD4 in Comparative Toxicogenomics Database, through Pathway Commons

RPUSD4 is affected by (-)-epigallocatechin 3-gallate [PMID 22079256]; acrolein [PMID 32699268]; all-trans-retinoic acid [PMID 33167477]; alpha-pinene [PMID 32699268]; cadmium atom [PMID 35301059]; copper(II) oxide [PMID 22077320]; dimethylarsinous acid [PMID 16507463]; doxorubicin [PMID 29803840]; methyl methanesulfonate [PMID 23649840]; ozone [PMID 32699268, 35430440]; perfluorohexanesulfonic acid [PMID 25812627]; perfluorononanoic acid [PMID 25812627]; perfluorooctane-1-sulfonic acid [PMID 25812627]; perfluorooctanoic acid [PMID 25812627]; potassium chromate [PMID 22079256]; ribonucleotide; temozolomide [PMID 31758290]; valproic acid [PMID 21427059, 23179753, 25979313, 29154799]; volatile organic compound [PMID 32699268].